Reaction: cefalotin(1-) (MNXM16613) + H2O (WATER) = Deacetylcephalothin (MNXM167612) + acetate (MNXM26)
Not balanced or not checked.

The same reaction in each source database:
- SABIO-RK: H2O + Cephalothin = Acetate + Deacetylcephalothin

Names: cephalosporin-C deacetylase
EC numbers: 3.1.1.41 (cephalosporin-C deacetylase)
Source identifiers: SABIO-RK 13832
MetaNetX MNXR132374
